a 3-hydroxy cis delta5-dodecenoyl-[acp] (cpd28378) in ModelSEED biochemistry

formula C23H42N2O9PRS, charge -2; SMILES *[NH2+][C@@H](COP(=O)([O-])OCC(C)(C)[C@@H](O)C(=O)NCCC(=O)NCCSC(=O)C[C@H](O)C/C=C\CCCCCC)C(*)=O

Synonyms: O-[S-(3R)-hydroxy-(5Z)-dodecenoylpantetheine-4'-phosphoryl]-L-serine residue; a (3R)-hydroxy-cis delta5-dodecenoyl-[acp]; a (3R,5Z)-3-hydroxydodec-5-enoyl-[acp]; a beta-hydroxy cis delta5-dodecenoyl-[acp]; a beta-hydroxy-cis delta5-dodecenoyl-[acp]; b-Hydroxy-cis-D5-dodecenoyl-ACPs

MetaCyc b-Hydroxy-cis-D5-dodecenoyl-ACPs; ChEBI 138411; BiGG 3hcddec5eACP

Formed in:
- NADPH + a 3-oxo-cis-delta5-dodecenoyl-[acp] <=> NADP + a 3-hydroxy cis delta5-dodecenoyl-[acp] (rxn26006, EC 1.1.1.100)
Consumed in:
- a 3-hydroxy cis delta5-dodecenoyl-[acp] <=> H2O + H+ + Trans-D3-cis-D5-dodecenoyl-ACPs (rxn26007, EC 4.2.1.59)